Regulator: DNA primase complex
Type: complex
Organism: Homo sapiens
Identifier: SIGNOR-C261
Members: PRIM1, PRIM2

Targets:
- DNA primase complex (complex) is a component of DNA polymerase alpha:primase complex (complex). PMID 24043831